TYROBP (TYRO protein tyrosine kinase binding protein)
Signalling relations curated in SPIKE. Organism: Homo sapiens.

Interacts with: KLRC2 (IP) [PMID 19254476]; SIRPB1 (IP) [PMID 10940905]; KLRC3 (IP) [PMID 19254476]